MNXR168460: reaction in the MetaNetX namespace

Reaction: hexadecanoyl-CoA + eicosan-1-ol = eicosanyl hexadecanoate + CoA
Mass and charge balanced.
Compounds:
- hexadecanoyl-CoA (MNXM1106160; chebi:57379), C37H62N7O17P3S, charge -4, SMILES CCCCCCCCCCCCCCCC(=O)SCCNC(=O)CCNC(=O)[C@H](O)C(C)(C)COP(=O)([O-])OP(=O)([O-])OC[C@H]1O[C@@H](N2C=NC3=C2N=CN=C3N)[C@H](O)[C@@H]1OP(=O)([O-])[O-]
- eicosan-1-ol (MNXM32770; chebi:75627), C20H42O, charge 0, SMILES CCCCCCCCCCCCCCCCCCCCO
- eicosanyl hexadecanoate (MNXM51875; chebi:84065), C36H72O2, charge 0, SMILES CCCCCCCCCCCCCCCCCCCCOC(=O)CCCCCCCCCCCCCCC
- CoA (MNXM727276; chebi:57287), C21H32N7O16P3S, charge -4, SMILES CC(C)(COP(=O)([O-])OP(=O)([O-])OC[C@H]1O[C@@H](N2C=NC3=C2N=CN=C3N)[C@H](O)[C@@H]1OP(=O)([O-])[O-])[C@@H](O)C(=O)NCCC(=O)NCCS

The same reaction in each source database:
- Rhea 44116: eicosan-1-ol + hexadecanoyl-CoA = eicosyl hexadecanoate + CoA
